Natalizumab (USAN/INN)
KEGG drug D06886
Also called: Natalizumab (genetical recombination) (JAN); Tysabri (TN)

Properties:
- Type: Peptide Monoclonal antibody
- Sequence: (Heavy chain) QVQLVQSGAE VKKPGASVKV SCKASGFNIK DTYIHWVRQA PGQRLEWMGR IDPANGYTKY DPKFQGRVTI TADTSASTAY MELSSLRSED TAVYYCAREG YYGNYGVYAM DYWGQGTLVT VSSASTKGPS VFPLAPCSRS TSESTAALGC LVKDYFPEPV TVSWNSGALT SGVHTFPAVL QSSGLYSLSS VVTVPSSSLG TKTYTCNVDH KPSNTKVDKR VESKYGPPCP SCPAPEFLGG PSVFLFPPKP KDTLMISRTP EVTCVVVDVS QEDPEVQFNW YVDGVEVHNA KTKPREEQFN STYRVVSVLT VLHQDWLNGK EYKCKVSNKG LPSSIEKTIS KAKGQPREPQ VYTLPPSQEE MTKNQVSLTC LVKGFYPSDI AVEWESNGQP ENNYKTTPPV LDSDGSFFLY SRLTVDKSRW QEGNVFSCSV MHEALHNHYT QKSLSLSLGK (Light chain) DIQMTQSPSS LSASVGDRVT ITCKTSQDIN KYMAWYQQTP GKAPRLLIHY TSALQPGIPS RFSGSGSGRD YTFTISSLQP EDIATYYCLQ YDNLWTFGQG TKVEIKRTVA APSVFIFPPS DEQLKSGTAS VVCLLNNFYP REAKVQWKVD NALQSGNSQE SVTEQDSKDS TYSLSSTLTL SKADYEKHKV YACEVTHQGL SSPVTKSFNR GEC (Disulfide bridge: H22-H96, H137-L213, H150-H206, H229-H'229, H232-H'232, H264-H324, H370-H428, H'22-H'96, H'137-L'213, H'150-H'206, H'264-H'324, H'370-H'428, L23-L-88, L133-L193, L'23-L'88, L'133-L'193)

Efficacy:
- Immunosuppressant, Anti-integrin alpha 4 antibody

Diseases:
- Multiple sclerosis
- Crohn's disease

Targets:
- ITGA4 (CD49D)

Pathways of the targets:
- ECM-receptor interaction (hsa04512)
- Leukocyte transendothelial migration (hsa04670)

Interactions:
- Drug interaction

Classification:
- Anatomical Therapeutic Chemical (ATC) classification > L ANTINEOPLASTIC AND IMMUNOMODULATING AGENTS > L04 IMMUNOSUPPRESSANTS > L04A IMMUNOSUPPRESSANTS > L04AG Monoclonal antibodies > L04AG03 Natalizumab
- USP drug classification > Central Nervous System Agents > Multiple Sclerosis Agents > Natalizumab
- USP drug classification > Immunological Agents > Immunological Agents, Other > Selective Adhesion-Molecule Inhibitor > Natalizumab
- Therapeutic category of drugs in Japan > 1  Agents affecting nervous system and sensory organs > 11  Agents affecting central nervous system > 119  Miscellaneous > 1190  Miscellaneous
- Target-based classification of drugs > Cell surface molecules and ligands > Cell adhesion molecules: other families > Integrins > ITGA4 (CD49D)
- New drug approvals in the USA [br08319.html] > New molecular entities and new therapeutic biological products
- New drug approvals in Europe [br08329.html] > European public assessment reports (EPAR) authorised medicine
- New drug approvals in Japan [br08318.html] > Drugs with new active ingredients
- New drug approvals in the USA, Europe and Japan [br08328.html] > Approval dates by FDA, EMA and PMDA

Comment:
- Therapeutic category: 1190
- ATC code: L04AG03
- Product: D06886<JP/US>

Cross-references:
- CAS: 189261-10-7
- PubChem: 49661786
- NIKKAJI: J2.128.102F
